# A0A0R4IZW4
Organism: Mus musculus

Ligands in cell-cell communication lists:
- Sparc (SPARC): listed by OmniPath ligrecextra; inhibition; PMID 9692901, 1311092